Ellipsis in drawing association states of proteins using an 'address'
A comprehensive pathway map of epidermal growth factor receptor signaling. Kanae Oda, et al. Mol Syst Biol. 2005;1:2005.0010-2005.0010. PMC1681468, Figure 5

Ellipsis in drawing association states of proteins using an 'address'. (A) Precise association states between EGFR and adaptors. Three adaptor proteins, Shc, Grb2, and Gab1, bind to the activated EGFR via its autophosphorylated tyrosine residues. Shc binds to activated EGFR and is phosphorylated on its tyrosine 317. Grb2 binds to activated EGFR either directly or via Shc bound to activated EGFR. Gab1 also binds to activated EGFR either directly or via Grb2 bound to activated EGFR, and is phosphorylated on its tyrosine 446, 472, and 589. (B) The same signaling pathway as in panel A using an 'address' such as 'Grb2@EGFR.Y1068/1086P', thereby achieving a presentation of the pathway details. EGF, epidermal growth factor; EGFR, epidermal growth factor receptor; Gab, GRB2-associated binding protein; Grb, growth factor receptor-bound protein; Shc, Src homology 2 domain containing transforming protein.

Possible Homo sapiens genes, matched automatically to the figure's text: EGF, EGFR, GAB1, GRB2, SHE
